Compound: Pinosylvin methyl ether
KEGG compound C10276
Also called: 5-Methoxy-3-stilbenol

Properties:
  Formula: C15H14O2
  Exact mass: 226.0994
  Mol weight: 226.27

Classification:
  Lipids > PK  Polyketides > PK13 Aromatic polyketides > PK1309 Diphenyl ethers, biphenyls, dibenzyls and stilbenes
  Phytochemical compounds > Shikimate / acetate-malonate pathway derived compounds > Stilbenoids > Stilbenes

Cross-references:
  CAS: 35302-70-6
  PubChem: 12462
  ChEBI: 8227
  LIPIDMAPS: LMPK13090013
  KNApSAcK: C00002898
  J-GLOBAL: J460.631K
